Operon: yjfN
Organism: Escherichia coli K-12 MG1655
Source: RegulonDB 14.5
Location: 4416017-4416292, reverse strand
Promoter sequences: the transcription start is the capital letter

Genes in order:
1. yjfN (b4188): protease activator YjfN

Transcription units:
- yjfN; activated by CpxR-phosphorylated. Weak evidence.
